# 5,10-methenyltetrahydromethanopterin 10-hydrolase (decyclizing)
KEGG reaction R03464

Equation:
5,10-Methenyltetrahydromethanopterin + H2O <=> 5-Formyl-5,6,7,8-tetrahydromethanopterin + H+

Compounds:
- H2O (C00001, H2O)
- H+ (C00080, H)
- 5-Formyl-5,6,7,8-tetrahydromethanopterin (C01274, C31H45N6O17P)
- 5,10-Methenyltetrahydromethanopterin (C04330, C31H44N6O16P)

Substrate-product pairs:
- 5-Formyl-5,6,7,8-tetrahydromethanopterin / 5,10-Methenyltetrahydromethanopterin (RC01870)

Pathways:
- Methane metabolism (map00680)
- Metabolic pathways (map01100)
- Microbial metabolism in diverse environments (map01120)
- Carbon metabolism (map01200)

Modules:
- Methanogenesis, CO2 => methane (M00567)

Enzymes:
- methenyltetrahydromethanopterin cyclohydrolase (EC 3.5.4.27)

Orthologs:
- methenyltetrahydromethanopterin cyclohydrolase (mch, K01499)

Cross-references:
- RHEA: 19056
